Curated chemical-gene interactions, Comparative Toxicogenomics Database
Organism: Danio rerio

The compound results in decreased expression of mRNA:
- atp2a1l, atp2a2a, fli1, gata4, hand2, myh7, myl7, nkx2-5 (PMID 36403845)
- cyp2r1, mylk4a (PMID 29175743)

The compound results in increased expression of protein:
- axin1, dkk1b, gsk3ba, pparg (PMID 36403845)

The compound results in increased phosphorylation of protein:
- ctnnb1 (PMID 36403845)

The compound results in increased expression of mRNA:
- il22ra2 (PMID 29175743)

The compound results in decreased expression of protein:
- wnt3a (PMID 36403845)

Interactions in context:
- 2-chloro-5-nitrobenzanilide inhibits the reaction [the compound results in increased phosphorylation of CTNNB1 protein] (PMID 36403845)

Effects on cell and tissue processes:
- the compound results in decreased acetate biosynthetic process, in Embryo, Nonmammalian (PMID 29175743)
- the compound results in decreased alanine biosynthetic process, in Embryo, Nonmammalian (PMID 29175743)
- the compound results in increased apoptotic process, in Embryo, Nonmammalian, Heart (PMID 36403845)
- the compound results in increased arginine biosynthetic process, in Embryo, Nonmammalian (PMID 29175743)
- the compound results in decreased aspartate biosynthetic process, in Embryo, Nonmammalian (PMID 29175743)
- [the compound affects regulation of heart rate] which results in decreased blood circulation, in Embryo, Nonmammalian, Heart (PMID 36403845)
- the compound results in increased creatine biosynthetic process, in Embryo, Nonmammalian (PMID 29175743)
- the compound affects determination of left/right symmetry, in Embryo, Nonmammalian, Heart (PMID 36403845)
- [the compound affects determination of left/right symmetry] which affects heart process, in Embryo, Nonmammalian, Heart (PMID 36403845)
- the compound affects embryo development, in Embryo, Nonmammalian, Spine (PMID 36403845)
- the compound affects embryo development, in Embryo, Nonmammalian, Yolk Sac (PMID 36403845)
- the compound affects embryo development, in Embryo, Nonmammalian, Pericardium (PMID 36403845)
- the compound results in increased estrogen biosynthetic process, in Embryo, Nonmammalian (PMID 29175743)
- the compound results in decreased glutamate biosynthetic process, in Embryo, Nonmammalian (PMID 29175743)
- the compound affects hatching, in Embryo, Nonmammalian (PMID 36403845)
- the compound results in decreased heart contraction, in Embryo, Nonmammalian (PMID 29175743)
- the compound results in decreased histidine biosynthetic process, in Embryo, Nonmammalian (PMID 29175743)
- the compound results in decreased inosine biosynthetic process, in Embryo, Nonmammalian (PMID 29175743)
- the compound results in decreased Kupffer's vesicle development, in Embryo, Nonmammalian, Notochord (PMID 36403845)
- the compound results in decreased lactate biosynthetic process, in Embryo, Nonmammalian (PMID 29175743)
- the compound results in decreased leucine biosynthetic process, in Embryo, Nonmammalian (PMID 29175743)
- the compound results in decreased L-phenylalanine biosynthetic process, in Embryo, Nonmammalian (PMID 29175743)
- the compound results in decreased lysine biosynthetic process, in Embryo, Nonmammalian (PMID 29175743)
- the compound results in increased multicellular organismal movement, in Embryo, Nonmammalian (PMID 29175743)
- the compound results in decreased proline biosynthetic process, in Embryo, Nonmammalian (PMID 29175743)
- the compound affects regulation of heart rate, in Embryo, Nonmammalian, Heart (PMID 36403845)
- the compound results in increased testosterone biosynthetic process, in Embryo, Nonmammalian (PMID 29175743)
- the compound results in decreased valine biosynthetic process, in Embryo, Nonmammalian (PMID 29175743)
- the compound results in increased vitellogenesis, in Embryo, Nonmammalian (PMID 29175743)

Compound: difenoconazole (MeSH C115058)
